One subsystem of Curated model of A. baumannii ATCC 19606 (BioModels MODEL2406250008), a genome-scale metabolic model of Acinetobacter baumannii ATCC 19606 = CIP 70.34 = JCM 6841: 2 reactions and 1 gene.

- H2O + O-1-Alk-1-enyl-2-acyl-sn-glycero-3-phosphoethanolamine <-> Carboxylate + 1-(1-Alkenyl)-sn-glycero-3-phosphoethanolamine in the cytoplasm. plasmenylethanolamine 2-acylhydrolase (EC 3.1.1.4), encoded by PROKKA_02383.
- H2O + 1-Radyl-2-acyl-sn-glycero-3-phosphocholine <-> Carboxylate + 1-Organyl-2-lyso-sn-glycero-3-phosphocholine in the cytoplasm. plasmanylcholine 2-acylhydrolase (EC 3.1.1.4), encoded by PROKKA_02383.

Subsystem: Ether lipid metabolism